RHEA:57388: (13S,14R)-13-O-acetyl-1-hydroxy-N-methylcanadine 8-hydroxylase

Enzyme classification: EC 1.14.14.167, (13S,14R)-13-O-acetyl-1-hydroxy-N-methylcanadine 8-hydroxylase
Equation: (13S,14R)-13-O-acetyl-1-hydroxy-N-methylcanadine + reduced [NADPH--hemoprotein reductase] + O2 = (13S,14R)-13-O-acetyl-1,8-dihydroxy-N-methylcanadine + oxidized [NADPH--hemoprotein reductase] + H2O + H(+)
Left side:
- (13S,14R)-13-O-acetyl-1-hydroxy-N-methylcanadine [(13S,14R)-1-hydroxy-13-O-acetyl-N-methylcanadine]: CHEBI:141640; formula C23H26NO7, charge 1; SMILES COc1ccc2c(c1OC)C[N+]1(C)CCc3cc4c(c(O)c3[C@@H]1[C@H]2OC(C)=O)OCO4
- reduced [NADPH--hemoprotein reductase]: GENERIC:11964; reactive part FMNH2 (CHEBI:57618)
- O2 [dioxygen]: CHEBI:15379; formula O2, charge 0; SMILES O=O
Right side:
- (13S,14R)-13-O-acetyl-1,8-dihydroxy-N-methylcanadine [(13S,14R)-1,8-dihydroxy-13-O-acetyl-N-methylcanadine]: CHEBI:141642; formula C23H26NO8, charge 1; SMILES COc1ccc2c(c1OC)C(O)[N+]1(C)CCc3cc4c(c(O)c3[C@@H]1[C@H]2OC(C)=O)OCO4
- oxidized [NADPH--hemoprotein reductase]: GENERIC:11965; reactive part FMN (CHEBI:58210)
- H2O [water]: CHEBI:15377; formula H2O, charge 0; SMILES O
- H(+) [hydron]: CHEBI:15378; formula H, charge 1; SMILES [H+]
Reaction SMILES (left to right): [H][C@]12C3=C(\O)C4=C(\C=C/3CC[N+]1(C)CC1=C(C=CC(OC)=C1OC)[C@@H]2OC(C)=O)OCO4.CC1=C(C)C=C2C(=C1)NC1=C(NC(=O)NC1=O)N2C[C@H](O)[C@H](O)[C@H](O)COP(=O)([O-])[O-].O=O>>[H][C@]12C3=C(\O)C4=C(\C=C/3CC[N+]1(C)C(O)C1=C(C=CC(OC)=C1OC)[C@@H]2OC(C)=O)OCO4.CC1=C(C)C=C2C(=C1)/N=C1/C(=O)[N-]C(=O)N=C1N2C[C@H](O)[C@H](O)[C@H](O)COP(=O)([O-])[O-].[H]O[H].[H+]
Status: approved, chemically balanced.

Enzymes curated in Swiss-Prot (1 proteins, 1 organisms):
- Papaver somniferum (Opium poppy): CYP82X1, (13S,14R)-13-O-acetyl-1-hydroxy-N-methylcanadine 8-hydroxylase CYP82X1 (I3V6B7; physiological direction left-to-right; experimental; PMID:25485687, PMID:27378283)

Literature: PMID:29610307, PMID:27378283, PMID:25485687
